EC 2.7.1.20: adenosine kinase (BRENDA) (part 1 of 7)
Reaction: ATP + adenosine = ADP + AMP
Class: Transferases > Transferring phosphorus-containing groups > Phosphotransferases with an alcohol group as acceptor
Synonyms: adenosine kinase (phosphorylating), ADK, AdK-L, AdK-S, Ado kinase, AK, ATP:adenosine 5'-phosphotransferase, CpAK, hADK, kinase, adenosine (phosphorylating), LdAdK, Rv2202c, TbAK
BRENDA pathways: purine metabolism
KEGG pathways: Biosynthesis of secondary metabolites; Purine metabolism; Pyrimidine metabolism
MetaCyc pathways: adenine and adenosine salvage V; adenine and adenosine salvage VI; adenosine ribonucleotides de novo biosynthesis; purine deoxyribonucleosides salvage

Lazou, A.; Beis, I. Enzymes of adenosine metabolism in Rana ridibunda heart (1985), Mol. Physiol., 8, 131-142.
Organisms: Pelophylax ridibundus
Substrates and products: ATP + adenosine -> ADP + AMP
Metals and ions: Ca2+ (activation); Mg2+ (requirement); Mg2+ (dependent on ATP-concentration); Mn2+ (activation)
Inhibitors (-): K+ (inhibition by increasing concentrations); Na+ (inhibition by increasing concentrations)
KM: 0.00089 mM for adenosine (pH 7.0); 0.00125-0.002 mM for adenosine (pH 5.8)
Specific activity: 20.8 mU/mg protein
Source tissue: heart (myocard)
pH optimum: 5.8 (biphasic); 7 (biphasic)
Purification: gel filtration and affinity chromatography

Lobelle-Rich, P.A.; Reeves, R.E. The partial purification and characterization of adenosine kinase from Entamoeba histolytica (1983), Am. J. Trop. Med. Hyg., 32, 976-979.
Organisms: Entamoeba histolytica
Natural substrates and products: ATP + adenosine -> ADP + AMP (reaction in salvage pathway for adenosine from nucleosides)
Substrates and products: ATP + adenosine -> ADP + AMP
Metals and ions: Mg2+ (requirement)
Molecular weight: 38000 Da
Stability: glycerol stabilizes
Purification: chromatography on Sephacryl S-200, chromatography on DEAE-cellulose and affinity chromatography, 64fold purification

De Jong, J.W. Partial purification and properties of rat heart adenosine kinase (1977), Arch. Int. Physiol. Biochim., 85, 557-569.
Organisms: Rattus norvegicus
Protein: rat
Substrates and products: ATP + adenosine -> ADP + AMP; CTP + adenosine -> CDP + AMP (less efficient than ATP); GTP + adenosine -> GDP + AMP (better activity than with ATP); ITP + adenosine -> IDP + AMP (better activity than with ATP); UTP + adenosine -> UDP + AMP (less efficient than ATP)
Metals and ions: Mg2+ (requirement); Mg2+ (0.5 mM); Mn2+ (can partially substitute for Mg2+); Mn2+ (activation); Mn2+ (at 0.5 mM)
Activators (+): dipyridamole (at high adenosine levels)
Inhibitors (-): 8-azaadenosine; dipyridamole (at low adenosine levels); Mg2+ (strong inhibition above 1 mM); Mn2+ (strong inhibition above 1 mM); NSC 113939; NSC 113940
KM: 0.00015-0.0005 mM for adenosine; 0.0033 mM for adenosine (in the presence of dipyridamol); 0.1 mM for ATP
Source tissue: heart (myocard); liver
Molecular weight: 39000 Da (myocard)
Purification: partial, 80fold purification

Chen, C.M.; Eckert, R.L. Phosphorylation of cytokinin by adenosine kinase from wheat germ (1977), Plant Physiol., 59, 443-447.
Organisms: Nicotiana tabacum, Triticum aestivum
Protein: tobacco [Nicotiana tabacum]; wheat [Triticum aestivum]
Substrates and products: ATP + adenosine -> ADP + AMP [Nicotiana tabacum]; ATP + adenosine -> ADP + AMP (product: 55% of AMP formed) [Triticum aestivum]; ATP + ADP -> ADP + ATP (product: traces of ATP formed) [Triticum aestivum]; ATP + AMP -> ADP + ADP (product: 45% of ADP formed) [Triticum aestivum]; ATP + N6-delta2-isopentenyl-adenosine -> ADP + N6-delta2-isopentenyl-adenosine 5'-phosphate [Triticum aestivum]
Metals and ions: Mg2+ (requirement) [Triticum aestivum, Nicotiana tabacum]
Activators (+): ATP (required for phosphorylation of adenosine and N6-delta2-isopentenyl-adenosine) [Triticum aestivum]
KM: 0.0087 mM for adenosine (pH 7.0, 37ºC) [Triticum aestivum]; 0.031 mM for N6-delta2-isopentenyl-adenosine (pH 7.0, 37ºC) [Triticum aestivum]
Source tissue: callus [Nicotiana tabacum]; germ [Triticum aestivum]
pH optimum: 6.8-7.2 (for adenosine and N6-delta2-isopentenyl-adenosine) [Triticum aestivum]
Temperature optimum: 37 °C (assay at) [Triticum aestivum, Nicotiana tabacum]
Purification: partial [Triticum aestivum]

Divekar, A.Y.; Hakala, M.T.; Chheda, G.B.; Hong, C.I. 6-Ureido derivatives of 9-(-D-ribofuranosyl)purine as inhibitors of adenosine kinase (1973), Biochem. Pharmacol., 22, 545-548.
Organisms: Mus musculus
Substrates and products: ATP + adenosine -> ADP + AMP
Inhibitors (-): 2-Phenylethylureidopurine ribonucleoside (competitive inhibition); 6-Ureidopurine ribonucleosides
Ki: 0.0004 mM for 2-Phenylethylureidopurine ribonucleoside
KM: 0.00015-0.0005 mM for adenosine
Source tissue: sarcoma cell (180 cells)
Purification: partial

Lindberg, B.; Klenow, H.; Hansen, K. Some properties of partially purified mammalian adenosine kinase (1967), J. Biol. Chem., 242, 350-356.
Organisms: Mus musculus, Oryctolagus cuniculus
Protein: rabbit [Oryctolagus cuniculus]
Substrates and products: ATP + 2'-amino-2',3'-dideoxyadenosine -> ADP + 2'-amino-2',3'-dideoxyadenosine 5'-phosphate [Oryctolagus cuniculus]; ATP + 2'-deoxy-adenosine -> ADP + 2'-deoxy-AMP [Oryctolagus cuniculus]; ATP + 2,6-diaminopurine riboside -> ADP + 2,6-diaminopurine riboside 5'-phosphate [Oryctolagus cuniculus]; ATP + 2-fluoroadenosine -> ADP + 2-fluoroadenosine 5'-phosphate [Oryctolagus cuniculus]; ATP + 3'-amino-3'-deoxyadenosine -> ADP + 3'-amino-3'-deoxyadenosine 5'-phosphate [Oryctolagus cuniculus]; ATP + 4'-thioadenosine -> ADP + 4'-thioadenosine 5'-phosphate [Oryctolagus cuniculus]; ATP + 6-chloropurine riboside -> ADP + 6-chloropurine riboside 5'-phosphate [Oryctolagus cuniculus]; ATP + 9-[beta-D-ribofuranosyl]-purine -> ADP + 9-[beta-D-ribofuranosyl]-purine 5'-phosphate [Oryctolagus cuniculus]; ATP + adenosine -> ADP + AMP (MgATP2- is the true substrate) [Mus musculus, Oryctolagus cuniculus]; ATP + adenosine-1-N-oxide -> ADP + adenosine-1-N-oxide 5'-phosphate [Oryctolagus cuniculus]; ATP + arabinofuranosyladenine -> ADP + arabinofuranosyladenine 5'-phosphate [Oryctolagus cuniculus]; ATP + cordycepin -> ADP + cordycepin 5'-phosphate [Mus musculus, Oryctolagus cuniculus]; ATP + N6-methyl-3'-deoxyadenosine -> ADP + N6-methyl-3'-deoxyadenosine 5'-phosphate [Oryctolagus cuniculus]; ATP + N6-methyladenosine -> ADP + N6-methyladenosine 5'-phosphate [Oryctolagus cuniculus]; ATP + toyocamycin -> ADP + toyocamycin 5'-phosphate [Oryctolagus cuniculus]; ATP + tubercidin -> ADP + tubercidin 5'-phosphate [Oryctolagus cuniculus]; ATP + xylofuranosyladenine -> ADP + xylofuranosyladenine 5'-phosphate [Oryctolagus cuniculus]
Metals and ions: Mg2+ (requirement) [Mus musculus, Oryctolagus cuniculus]; Mg2+ (optimal at Mg: ATP ratio 1) [Mus musculus, Oryctolagus cuniculus]; Mg2+ (0.5 mM) [Mus musculus, Oryctolagus cuniculus]
Activators (+): ATP (0.7 mM with 0.5 mM Mg2+, 0.9 mM with 1 mM Mg2+ and 1.5 mM with 2 mM Mg2+) [Oryctolagus cuniculus]
Inhibitors (-): 6-mercaptopurine riboside (no inhibition) [Oryctolagus cuniculus]; inosine, aminonucleoside of puromycin, 2'-deoxyadenosine N1-oxide, 3'-deoxyadenosine N1-oxide, 8-aza-2'-deoxyadenosine, 2-aminopurine-2'-deoxyriboside, thioguanosine, psicofuranine, N6-methyl-2'-deoxyadenosine, N1-methyladenosine do not inhibit the enzyme activity [Oryctolagus cuniculus]
KM: 0.14 mM for arabinofuranosyladenine (pH 5.8, 25ºC) [Oryctolagus cuniculus]; 0.14 mM for 4'-thioadenosine (pH 5.8, 25ºC) [Oryctolagus cuniculus]; 0.15 mM for xylofuranosyladenine (pH 5.8, 25ºC) [Oryctolagus cuniculus]; 0.16 mM for adenosine (pH 5.8, 25ºC) [Oryctolagus cuniculus]; 0.16 mM for N6-methyladenosine (pH 5.8, 25ºC) [Oryctolagus cuniculus]; 0.18 mM for 2'-deoxyadenosine (pH 5.8, 25ºC) [Oryctolagus cuniculus]; 0.34 mM for 2'-amino-2',3'-dideoxyadenosine (pH 5.8, 25ºC) [Oryctolagus cuniculus]; 0.35 mM for 3'-deoxyadenosine (pH 5.8, 25ºC, natural) [Oryctolagus cuniculus]; 0.4 mM for tubercidin (pH 5.8, 25ºC) [Oryctolagus cuniculus]; 0.41 mM for adenosine-N1-oxide (pH 5.8, 25ºC) [Oryctolagus cuniculus]; 0.42 mM for 2,6-diaminopurine riboside (pH 5.8, 25ºC) [Oryctolagus cuniculus]; 0.43 mM for 2-fluoroadenosine (pH 5.8, 25ºC) [Oryctolagus cuniculus]; 0.46 mM for 3'-deoxyadenosine (pH 5.8, 25ºC, natural) [Mus musculus]; 0.47 mM for 3'-deoxyadenosine (pH 5.8, 25ºC, synthetic) [Oryctolagus cuniculus]; 0.54 mM for N6-methyl-3'-deoxyadenosine (pH 5.8, 25ºC) [Oryctolagus cuniculus]; 0.55 mM for 6-Chloropurine riboside (pH 5.8, 25ºC) [Oryctolagus cuniculus]; 0.58 mM for adenosine (pH 5.8, 25ºC) [Mus musculus]; 0.61 mM for 3'-amino-3'-deoxyadenosine (pH 5.8, 25ºC) [Oryctolagus cuniculus]; 0.78 mM for purine riboside (pH 5.8, 25ºC) [Oryctolagus cuniculus]; 0.8 mM for Toyocamycin (pH 5.8, 25ºC) [Oryctolagus cuniculus]
Specific activity: 0.06-0.1 µmol/min/mg [Oryctolagus cuniculus]
Localisation: cytosol [Mus musculus, Oryctolagus cuniculus]
Source tissue: Ehrlich ascites carcinoma cell [Mus musculus]; liver [Mus musculus, Oryctolagus cuniculus]
Molecular weight: 23000 Da (gel filtration) [Oryctolagus cuniculus]
pH optimum: 5.8 (in Tris-maleate or phosphate buffer) [Oryctolagus cuniculus]; 6.5 (citrate-phosphate buffer) [Oryctolagus cuniculus]
pH stability: 7.4 (t1/2: 45 min at 37°C) [Mus musculus, Oryctolagus cuniculus]
Thermal stability: 37 °C [Mus musculus]; 37 °C (t1/2: 45 min, at pH 7.4) [Oryctolagus cuniculus]
Stability: GSH, 2-mercaptoethanol, Mg2+ and adenosine do not stabilize [Oryctolagus cuniculus]; rapid inactivation in aqueous solution [Oryctolagus cuniculus]; unstable upon ammonium sulfate fractionation or adsorption on aluminium oxide or calcium phosphate gel [Oryctolagus cuniculus]
Storage: -18°C, in 20% glycerol, at least 6 months [Mus musculus, Oryctolagus cuniculus]
Purification: chromatography on Sephadex G-100 [Mus musculus, Oryctolagus cuniculus]; partial [Mus musculus, Oryctolagus cuniculus]

Yamada, Y.; Goto, H.; Ogasawara, N. Purine nucleoside kinases in human T- and B-lymphoblasts (1983), Biochim. Biophys. Acta, 761, 34-40.
Organisms: Homo sapiens
Substrates and products: ATP + adenosine -> ADP + AMP
Localisation: cytosol
Source tissue: lymphoblast (T-lymphoblast cell lines MILT 4F, CCRF CEM and RPMI 8402, B-lymphoblast cell lines BALL 1 and EBV (Epstein-Barr-virus)-transformed B-lymphoblast)
Stability: bovine serum albumin stabilizes

De Jong, J.W.; Kalkman, C. Myocardial adenosine kinase: activity and localization determined with rapid, radiometric assay (1973), Biochim. Biophys. Acta, 320, 388-396.
Organisms: Cavia porcellus, Felis catus, Oryctolagus cuniculus, Rattus norvegicus, Rattus norvegicus Wistar
Protein: guinea pig, male [Cavia porcellus]; female [Felis catus]; rabbit; female [Oryctolagus cuniculus]; rat; male, Wistar strain [Rattus norvegicus]; male, Wistar strain [Rattus norvegicus Wistar]
Substrates and products: ATP + adenosine -> ADP + AMP [Cavia porcellus, Rattus norvegicus, Oryctolagus cuniculus, Felis catus, Rattus norvegicus Wistar]
Metals and ions: Mg2+ (requirement) [Cavia porcellus, Rattus norvegicus, Oryctolagus cuniculus, Felis catus]; Mg2+ (optimal at Mg: ATP ratio 1) [Cavia porcellus, Rattus norvegicus, Oryctolagus cuniculus, Felis catus]
Inhibitors (-): coformycin [Rattus norvegicus]; Mg2+ [Oryctolagus cuniculus]; Mg2+ (strong inhibition above 1 mM) [Rattus norvegicus]; MgATP2- (above 1 mM) [Rattus norvegicus]
KM: 0.0058-0.006 mM for adenosine [Cavia porcellus, Oryctolagus cuniculus, Felis catus]; 0.0058-0.006 mM for adenosine (pH 5.6, 25ºC) [Rattus norvegicus]
Specific activity: 0.23 U/g protein [Felis catus]; 0.48 U/g protein [Rattus norvegicus]; 0.19 U/g protein [Oryctolagus cuniculus]; 0.46 U/g protein [Cavia porcellus]
Localisation: cytosol [Cavia porcellus, Rattus norvegicus, Oryctolagus cuniculus, Felis catus]
Source tissue: heart (myocard) [Cavia porcellus, Rattus norvegicus, Oryctolagus cuniculus, Felis catus]
pH optimum: 5.4-5.6 [Rattus norvegicus]
Temperature optimum: 41-45 °C [Rattus norvegicus]
Temperature range: 35-50 °C (about half-maximal activity at 35°C, about 90% of maximal activity at 50°C) [Rattus norvegicus]
Storage: -15ºC, stable for few weeks [Rattus norvegicus]

Hawkins, C.F.; Bagnara, A.S. Adenosine kinase from human erythrocytes: kinetic studies and characterization of adenosine binding sites (1987), Biochemistry, 26, 1982-1987.
Organisms: Homo sapiens
Reaction and mechanism: ATP + adenosine = ADP + AMP (mechanism)
Substrates and products: ATP + adenosine -> ADP + AMP; GTP + adenosine -> GDP + AMP (best substrate); GTP + adenosine -> GDP + AMP (more effective than ATP)
Metals and ions: Mg2+ (requirement)
Activators (+): AMP (activation below 5 mM, inhibits above 5 mM)
Inhibitors (-): adenosine (pH and Mg2+ dependent, most severe at pH 7.4, less inhibition at pH 8.0 and no inhibition at pH 6.5); AMP (product inhibition, above 5 mM); DTNB (substrates protect); MgADP- (product inhibition, linear, noncompetitive with respect to MgATP2- and adenosine)
Ki: 0.0059-0.045 mM for adenosine (pH 7.4, 37ºC, at variable AMP and Mg2+ concentrations); 0.03-0.534 mM for MgADP- (pH 8.0, 37ºC, at variable MgATP2- concentrations); 0.051-0.238 mM for adenosine (pH 8.0, 37ºC, at variable AMP and Mg2+ concentrations); 0.362-0.428 mM for MgADP- (pH 8.0, 37ºC, at variable adenosine concentrations); 1.84 mM for AMP (pH 8.0, 37ºC, at variable adenosine concentrations)
Specific activity: 1.6 µmol/min/mg
Source tissue: erythrocyte
Temperature optimum: 37 °C (assay at)
Purification: chromatography on CM-cellulose, chromatography on DEAE-Sephacel and affinity chromatography

Andres, C.M.; Fox, I.H. Purification and properties of human placental adenosine kinase (1979), J. Biol. Chem., 254, 11388-11393.
Organisms: Homo sapiens
Substrates and products: ATP + adenosine -> ADP + AMP (best substrates); GTP + adenosine -> GDP + AMP; ITP + adenosine -> IDP + AMP
Metals and ions: Co2+ (can partially substitute for Mg2+); Co2+ (activation); Mg2+ (requirement); Mn2+ (can partially substitute for Mg2+); Mn2+ (activation); Ni2+ (can partially substitute for Mg2+); Ni2+ (activation)
Inhibitors (-): Mg2+ (strong inhibition above 1 mM)
Specific activity: 3.5 µmol/min/mg
Source tissue: brain; kidney; liver; tissue distribution; pancreas; placenta; spleen
Subunits: monomer (1 * 38800-47720, SDS-PAGE)
Molecular weight: 37250 Da (estimated from Stokes radius in polyacrylamide gel electrophoresis); 38250 Da (sucrose density gradient centrifugation); 40740 Da (gel filtration)
pH optimum: 5.2 (crude placental supernatant); 5.5 (purified preparation, under ATP and adenosine saturating conditions)
pI: 5.9 (isoelectric focusing)
pH stability: 7.4 (more stable than at pH 5.5)
Stability: bovine serum albumin stabilizes; very unstable in dilute solution. Addition of albumin to reaction mixture in dilute enzyme preparations increases activity. MgATP2-, 1 mM, adenosine 5 mM, and 20% glycerol stabilize on a short term basis at 4ºC. Repeated freeze-thawing inactivates dilute enzyme solutions
Storage: -70°C, 0.5 mg protein/ml or more, purified preparation, at least 8 months; 4°C, glycerol, dithiothreitol and adenosine stabilize. 20% glycerol, t1/2 20 days, 75% loss of activity within 60 days. Without glycerol, t1/2 3 days. -70°C to 4°C, 0.01 mg protein/ml, 75 to 95% loss of activity within days
Purification: ion exchange and affinity chromatography, partial, 3600fold purification

Palella, T.D.; Andres, C.M.; Fox, I.H. Human placental adenosine kinase. Kinetic mechanism and inhibition (1980), J. Biol. Chem., 255, 5264-5269.
Organisms: Homo sapiens
Reaction and mechanism: ATP + adenosine = ADP + AMP (mechanism); ATP + adenosine = ADP + AMP (ordered bi bi mechanism)
Substrates and products: ATP + 2'-deoxy-adenosine -> ADP + 2'-deoxy-AMP; ATP + adenosine -> ADP + AMP (MgATP2- is the true substrate)
Metals and ions: Mg2+ (requirement); Mg2+ (reactive species: MgATP2-); Mg2+ (optimum activity with 0.4-0.8 mM, at pH 6.5. Above, inhibition); Mg2+ (free nucleotide or free metal ion exert inhibitory effects)
Inhibitors (-): 2',3'-isopropylidene adenosine (weak inhibition); 2'-deoxyadenosine (substrate inhibition); 3'-deoxyadenosine; 4-amino-5-iodo-7beta-D-ribofuranosyl-7H-pyrrole(2,3-d)-pyrimidine (100% inhibition); 5'-deoxyadenosine (100% inhibition); 6-gamma,gamma-dimethylallylaminopurine riboside (90% inhibition); 6-Methylmercaptopurine riboside (strong inhibition, substrate inhibition); adenosine (above 0.0025 mM, at pH 7.4, with ATP and Mg2+ 0.2 mM); ADP (noncompetitive with respect to adenosine and ATP); AMP (competitive with respect to adenosine and noncompetitive with respect to ATP); ATP; deoxymethylthioadenosine (weak inhibition); Mg2+ (at high concentrations); at pH 5.5, with equimolar concentrations of ATP and Mg2+ from 0.2 to 1 mM there is no inhibition by adenosine over a range of 0 to 0.02 mM; product inhibition study; S-adenosylhomocysteine (97% inhibition); uridine (weak inhibition)
Ki: 0.14 mM for AMP (pH 7.4, 37ºC, at variable adenosine and saturating MgATP2- concentration); 0.5 mM for AMP (pH 7.4, 37ºC, at variable ATP and saturating adenosine concentration)
KM: 0.00015-0.0005 mM for adenosine (pH 7.4, 37ºC); 0.073-0.0755 mM for ATP (pH 7.4, 37ºC); 0.073-0.0755 mM for ATP (ATP in form of MgATP2-)
Specific activity: 2.8 µmol/min/mg
Source tissue: placenta
pH optimum: 6.5 (Mg2+/ATP ratio 1 to 2)
pH stability: progressive decrease in activity at pH 7.5 and 8.5, no activity at pH 4.5
Stability: bovine serum albumin stabilizes; purified enzyme preparation is stable in the concentrated form
Purification: 3600fold purification

Yamada, Y.; Goto, H.; Ogasawara, N. Adenosine kinase from human liver (1981), Biochim. Biophys. Acta, 660, 36-43.
Organisms: Homo sapiens
Substrates and products: ATP + 2'-deoxy-adenosine -> ?; ATP + 2'-deoxy-adenosine -> ADP + 2'-deoxy-AMP; ATP + adenosine -> ADP + AMP (specificity); ATP + adenosine -> ADP + AMP (pyrimidine nucleoside triphosphates are less efficient than purine derivatives, deoxyribonucleotides less efficient than ribonucleotides); ATP + ribavirin -> ADP + ribavirin 5'-phosphate; GTP + adenosine -> GDP + AMP (best substrate); GTP + adenosine -> GDP + AMP (more effective than ATP)
Metals and ions: Ba2+ (no activation); Ca2+ (can partially substitute for Mg2+); Ca2+ (activation); Co2+ (activation); Co2+ (more efficient than Mg2+); Fe2+ (can partially substitute for Mg2+); Fe2+ (activation); Mg2+ (requirement); Mg2+ (reactive species: MgATP2-); Mn2+ (can partially substitute for Mg2+); Mn2+ (activation); no activation by Zn2+ and Ba2+; no activation by Cr2+; Ni2+ (can partially substitute for Mg2+); Zn2+ (no activation)
Inhibitors (-): adenosine (substrate inhibition above 0.0005 mM); Cu2+; EDTA; Mg2+ (free ion, strong)
KM: 0.00015-0.0005 mM for adenosine (pH 7.5, 30ºC); 0.006 mM for ATP (pH 7.5, 30ºC, with deoxyadenosine as substrate); 0.006 mM for ATP (ATP in form of MgATP2-); 0.073-0.0755 mM for ATP (ATP/Mg2+ ratio: 1 ton 2); 0.073-0.0755 mM for ATP (ATP in form of MgATP2-); 0.36-0.67 mM for deoxyadenosine; 3.7 mM for ribavirin
Specific activity: 6.3 µmol/min/mg
Source tissue: liver
Subunits: monomer (1 * 41000, SDS-PAGE)
Molecular weight: amino acid composition of different species; 38000 Da (gel filtration); 40000 Da (gel filtration and SDS-PAGE); 41000 Da (electrophoresis in 7.5% polyacrylamide gel in the presence of SDS)
pH optimum: 5.5 (sharp, adenosine as substrate); 7.5-8.5 (broad, deoxyadenosine as substrate)
pH range: 5-9.3 (about half-maximal activity at pH 5 and pH 9.3, about 80% of maximal activity at pH 6.7, adenosine as substrate); 6.5-9.3 (about half-maximal activity at pH 6.5 and pH 9.3, deoxyadenosine as substrate)
Temperature optimum: 30 °C (assay at)
Stability: stable when thawed and refrozen
Storage: -70°C, at least 1 year; 4ºC, dithiothreitol or high concentration of salt, stable. Rapid loss of activity at 4ºC with low concentration of salt, recovered when redialyzed against dithiothreitol
Purification: ammonium sulfate fractionation, affinity chromatography, gel filtration and chromatography on DEAE-cellulose

Bone, R.; Cheng, Y.C.; Wolfenden, R. Inhibition of adenosine and thymidylate kinases by bisubstrate analogs (1986), J. Biol. Chem., 261, 16410-16413.
Organisms: Homo sapiens
Reaction and mechanism: ATP + adenosine = ADP + AMP (mechanism)
Substrates and products: ATP + adenosine -> ADP + AMP
Metals and ions: Mg2+ (requirement); Mg2+ (optimal at Mg: ATP ratio 1)
Inhibitors (-): adenosine-5'-pentaphospho-5'-adenosine; adenosine-5'-tetraphospho-5'-adenosine (strong inhibition); Bisadenylyl polyphosphates
Ki: 0.00003 mM for adenosine-5'-tetraphospho-5'-adenosine (pH 7.4, 37ºC); 0.000073 mM for adenosine-5'-pentaphospho-5'-adenosine (pH 7.4, 37ºC)
Source tissue: liver
Temperature optimum: 37 °C (assay at)

Rotllan, P.; Miras Portugal, M.T. Adenosine kinase from bovine adrenal medulla (1985), Eur. J. Biochem., 151, 365-371.
Organisms: Bos taurus
Protein: male calf
Natural substrates and products: ATP + adenosine -> ADP + AMP (key enzyme for the regulation of intracellular adenosine level)
Substrates and products: ATP + 2'-deoxy-adenosine -> ADP + 2'-deoxy-AMP; ATP + adenosine -> ADP + AMP (specificity); ATP + adenosine -> ADP + AMP (ATP-analogues are also substrates); ATP + adenosine -> ADP + AMP (broad specificity for purine trinucleotides); GTP + adenosine -> GDP + AMP (best substrate); GTP + adenosine -> GDP + AMP (equally effective as ITP); ITP + adenosine -> IDP + AMP (best substrate); ITP + adenosine -> IDP + AMP (about half as effective as GTP)
Metals and ions: Ba2+ (activation); Ca2+ (activation); Co2+ (activation); Co2+ (more efficient than Mg2+); Mg2+ (requirement); Mg2+ (reactive species: MgATP2-); Mn2+ (activation); Ni2+ (activation); Ni2+ (more efficient than Mg2+); Zn2+ (activation)
Inhibitors (-): adenosine (above 0.002 mM, at pH 7.5); adenosine-5'-pentaphospho-5'-adenosine (competitive with respect to MgATP2- and uncompetitive with respect to adenosine); adenosine-5'-tetraphospho-5'-adenosine (competitive with respect to ATP and uncompetitive with respect to adenosine); ADP (product inhibition); AMP (product inhibition); ATP (free form); Bisadenylyl polyphosphates (kinetics); Cu2+; Mg2+ (free ion, strong); no inhibition by NaVO3; product inhibition study
Ki: 0.00006 mM for adenosine-5'-tetraphospho-5'-adenosine (pH 7.5, 37ºC, with respect to ATP); 0.0004 mM for adenosine-5'-tetraphospho-5'-adenosine (pH 7.5, 37ºC, with respect to adenosine); 0.0004 mM for adenosine-5'-pentaphospho-5'-adenosine (pH 7.5, 37ºC, with respect to MgATP2-); 0.002 mM for adenosine-5'-pentaphospho-5'-adenosine (pH 7.5, 37ºC, with respect to adenosine); 0.015 mM for AMP (pH 7.5, 37ºC, with respect to adenosine); 0.15 mM for AMP (pH 7.5, 37ºC, with respect to MgATP2-); 0.2 mM for ADP (pH 7.5, 37ºC, with respect to adenosine and MgATP2-)
KM: kinetic study; 0.00015-0.0005 mM for adenosine (pH 7.5, 37ºC); 0.02-0.024 mM for ATP (pH 7.5, 37ºC); 0.02-0.024 mM for ATP (ATP in form of MgATP2-)
Source tissue: adrenal medulla
Molecular weight: 42000 Da (gel filtration)
Temperature optimum: 37 °C (assay at)
Storage: -40°C, at least 1 year
Purification: ammonium sulfate precipitation, gel filtration and affinity chromatography, 1600fold purification

Miller, R.L.; Adamczyk, D.L.; Miller, W.H. Adenosine kinase from rabbit liver. I. Purification by affinity chromatography and properties (1979), J. Biol. Chem., 254, 2339-2345.
Organisms: Oryctolagus cuniculus
Natural substrates and products: ATP + adenosine -> ADP + AMP (involved in phosphorylation of many pharmacological active purine nucleosides)
Substrates and products: ATP + adenosine -> ADP + AMP (specificity); ATP + adenosine -> ADP + AMP (best substrates); ATP + adenosine -> ADP + AMP (ATP-analogues are also substrates); CTP + adenosine -> CDP + AMP (CTP is a poor substrate); GTP + adenosine -> GDP + AMP
Metals and ions: Ba2+ (no activation); Ca2+ (activation); Mg2+ (requirement); Mn2+ (can partially substitute for Mg2+); Mn2+ (activation); emission spectral analysis show that enzyme contains tightly bound divalent metal ions
Inhibitors (-): adenosine (kinetics); ATP; EDTA (at high concentrations); Mg2+; no inhibition by PMSF, EGTA; p-hydroxymercuribenzoate (DTT reverses)
KM: 0.00015-0.0005 mM for adenosine (pH 6.8, 30ºC)
Specific activity: 1.75-2.23 µmol/min/mg
Localisation: cytosol
Source tissue: liver
Subunits: monomer (1 * 51000, SDS-PAGE)
Molecular weight: 34500 Da (gel filtration); 51000 Da (1 * 51000, SDS-PAGE)
pH optimum: the pH-optimum is a function of the adenosine concentration; the pH-optimum is a function of the ATP/Mg2+ ratio; 4.8 (below, ATP/Mg2+ ratio: 0.1); 5.2 (ATP/Mg2+ ratio: 1); 5.5 (ATP/Mg2+ ratio: 10)
pH range: 4.6-5.8 (about half-maximal activity at pH 4.6 and pH 5.8, ATP/Mg2+ ratio: 1); 5.2-6.4 (about half-maximal activity at pH 5.2 and pH 6.4, ATP/Mg2+ ratio: 10)
Temperature optimum: 30 °C (assay at)
Purification: gel filtration and affinity chromatography

Miller, R.L.; Adamczyk, D.L.; Miller, W.H.; Koszalka, G.W.; Rideout, J.L.; Beacham, L.M.; Chao, E.Y.; Haggerty, J.J.; Krenitsky, T.A.; Elion, G.B. Adenosine kinase from rabbit liver. II. Substrate and inhibitor specificity (1979), J. Biol. Chem., 254, 2346-2352.
Organisms: Oryctolagus cuniculus
Substrates and products: ATP + adenosine -> ADP + AMP (specificity); ATP + adenosine -> ADP + AMP (best substrates); ATP + adenosine -> ADP + AMP (6-N- and 6-S-substituted purine ribonucleosides and 4-substituted pyrazolo-3,4-d-pyrimidine ribonucleosides are also substrates but with low efficiencies)
Metals and ions: Mg2+ (requirement); Mg2+ (reactive species: MgATP2-)
Inhibitors (-): 2,5'-anhydroformycin; 4,5'-anhydroformycin; 5'-Deoxy-5'-aminoadenosine (strong, kinetic studies); Nucleoside analogs (overview); Nucleosides
KM: kinetic data of nucleosides and nucleoside analogs
Specific activity: 2.2 U/mg protein
Source tissue: liver
Temperature optimum: 37 °C (assay at)

Drabikowska, A.K.; Halec, L.; Shugar, D. Purification and properties of adenosine kinase from rat liver: separation from deoxyadenosine kinase activity (1985), Z. Naturforsch. C, 40, 34-41.
Organisms: Rattus norvegicus
Substrates and products: ATP + 2'-deoxy-adenosine -> ADP + 2'-deoxy-AMP; ATP + adenosine -> ADP + AMP
Metals and ions: Mg2+ (requirement); Mg2+ (reactive species: MgATP2-)
Inhibitors (-): adenosine (0.001 mM); tubercidin
KM: pH and Mg/ATP ratio-dependent Km; 0.00015-0.0005 mM for adenosine; 0.36-0.67 mM for 2'-deoxy-adenosine
Specific activity: 18 µmol/min/mg
Localisation: cytosol
Subunits: monomer (1 * 52000, SDS-PAGE)
Molecular weight: 52000 Da (1 * 52000, SDS-PAGE)
pH optimum: the pH-optimum is a function of the adenosine concentration; 5.5 (0.1 mM adenosine); 5.7 (0.01 mM adenosine); 6-8 (0.0015 mM adenosine)
pH range: 5.1-6.1 (about half-maximal activity at pH 5.1 and pH 6.1, 0.1 mM adenosine); 5.2-6.7 (about half-maximal activity at pH 5.2 and pH 6.7, 0.01 mM adenosine); 5.3-9 (about half-maximal activity at pH 5.3 and about 90% of maximal activity at pH 9.0, 0.0015 mM adenosine)
Temperature optimum: 37 °C (assay at)
Stability: at 1 mg protein/ml stable upon repeated freeze-thawing
Storage: -25°C, 1 mg protein/ml, several months

Yamada, Y.; Goto, H.; Ogasawara, N. Purification and properties of adenosine kinase from rat brain (1980), Biochim. Biophys. Acta, 616, 199-207.
Organisms: Rattus norvegicus
Substrates and products: ATP + 2'-deoxy-adenosine -> ADP + 2'-deoxy-AMP; ATP + adenosine -> ADP + AMP; GTP + adenosine -> GDP + AMP (more effective than ATP); UTP + adenosine -> UDP + AMP
Metals and ions: Ba2+ (no activation); Ca2+ (can partially substitute for Mg2+); Ca2+ (activation); Co2+ (activation); Co2+ (as efective as ATP); Fe2+ (no activation); Mg2+ (activation); Mn2+ (can partially substitute for Mg2+); Mn2+ (activation); no activation by Zn2+ and Ba2+; no activation by Cr2+; no activation by Fe2+; Ni2+ (can partially substitute for Mg2+); Ni2+ (activation); Zn2+ (no activation)
Inhibitors (-): adenosine (above 0.0005 mM); Cu2+; EDTA; Mg2+ (above 0.4 mM)
KM: 0.00015-0.0005 mM for adenosine (pH 7.5, 30ºC); 0.006 mM for ATP (pH 7.5, 30ºC, with deoxyadenosine as substrate); 0.02 mM for ATP (pH 7.5, 30ºC); 0.1 mM for MgCl2 (pH 7.5, 30ºC); 0.25 mM for ATP (pH 7.5, 30ºC, with deoxyadenosine as substrate); 0.36-0.67 mM for 2'-deoxy-adenosine (pH 7.5, 30ºC)
Specific activity: 7.8 µmol/min/mg
Source tissue: brain
Subunits: monomer (1 * 41000, SDS-PAGE)
Molecular weight: 38000 Da (gel filtration); 41000 Da (7.5% acrylamide gel electrophoresis in the presence of SDS)
pH optimum: biphasic pH-profile with adenosine, monophasic with deoxyadenosine; 5.5 (sharp, adenosine as substrate); 6 (monophasic, adenosine 0.025 mM); 7.5-8.5 (broad, adenosine or deoxyadenosine as substrates)
Temperature optimum: 30 °C (assay at)
Stability: 0.15 M KCl stabilizes, rapid inactivation at low salt concentrations, DTT reverses
Purification: ammonium sulfate fractionation, affinity chromatography and gel filtration

Fisher, M.N.; Newsholme, E.A. Properties of rat heart adenosine kinase (1984), Biochem. J., 221, 521-528.
Organisms: Rattus norvegicus, Rattus norvegicus Wistar
Protein: male, Wistar strain [Rattus norvegicus, Rattus norvegicus Wistar]
Natural substrates and products: ATP + adenosine -> ADP + AMP (key enzyme for the regulation of intracellular adenosine level) [Rattus norvegicus, Rattus norvegicus Wistar]
Substrates and products: ATP + 2'-deoxy-adenosine -> ADP + 2'-deoxy-AMP [Rattus norvegicus, Rattus norvegicus Wistar]; ATP + adenosine -> ADP + AMP (MgATP2- is the true substrate) [Rattus norvegicus, Rattus norvegicus Wistar]; ITP + adenosine -> IDP + AMP (less than with ATP) [Rattus norvegicus, Rattus norvegicus Wistar]; UTP + adenosine -> UDP + AMP (no activity with UTP as substrate) [Rattus norvegicus, Rattus norvegicus Wistar]
Metals and ions: K+ (activation) [Rattus norvegicus]; Mg2+ (requirement) [Rattus norvegicus]; Mg2+ (reactive species: MgATP2-) [Rattus norvegicus]; Na+ (activation) [Rattus norvegicus]
Inhibitors (-): adenosine (substrate inhibition) [Rattus norvegicus]; Mg2+ (free ion, strong) [Rattus norvegicus]
KM: 0.00015-0.0005 mM for adenosine [Rattus norvegicus]; 0.8 mM for ATP (ATP in form of MgATP2-) [Rattus norvegicus]
Specific activity: 2 µmol/min/mg [Rattus norvegicus]
Source tissue: heart [Rattus norvegicus]
pH optimum: 6-8 [Rattus norvegicus]
Temperature optimum: 37 °C (assay at) [Rattus norvegicus]
pH stability: 10 (stable) [Rattus norvegicus]
Stability: bovine serum albumin stabilizes [Rattus norvegicus]; repeated freezing inactivates [Rattus norvegicus]
Purification: gel filtration and affinity chromatography, 870fold purification [Rattus norvegicus]

Mimouni, M.; Bontemps, F.; Van den Berghe, G. Kinetic studies of rat liver adenosine kinase. Explanation of exchange reaction between adenosine and AMP (1994), J. Biol. Chem., 269, 17820-17825.
Organisms: Rattus norvegicus, Rattus norvegicus Wistar
Protein: male, Wistar strain [Rattus norvegicus, Rattus norvegicus Wistar]
Reaction and mechanism: ATP + adenosine = ADP + AMP (mechanism) [Rattus norvegicus]; ATP + adenosine = ADP + AMP (ordered bi bi mechanism) [Rattus norvegicus]
Substrates and products: ATP + 2'-deoxy-adenosine -> ADP + 2'-deoxy-AMP [Rattus norvegicus, Rattus norvegicus Wistar]; ATP + adenosine -> ADP + AMP [Rattus norvegicus, Rattus norvegicus Wistar]
Metals and ions: Mg2+ (activation) [Rattus norvegicus]
Inhibitors (-): ADP (product inhibition) [Rattus norvegicus]; AMP (product inhibition) [Rattus norvegicus]; EDTA (at 100 mM) [Rattus norvegicus]
Ki: 0.011 mM for ADP (pH 7.2, 37ºC, with variable MgATP2- and constant adenosine concentrations) [Rattus norvegicus]; 0.16 mM for AMP (pH 7.2, 37ºC, with constant MgATP2- and variable adenosine concentrations) [Rattus norvegicus]
KM: kinetic study [Rattus norvegicus]; 0.00012 mM for adenosine (pH 7.2, 37ºC) [Rattus norvegicus]; 0.00015-0.0005 mM for adenosine (pH 7.2, 37ºC) [Rattus norvegicus]; 0.003 mM for ADP (pH 7.2, 37ºC) [Rattus norvegicus]; 0.014 mM for MgATP2- (pH 7.2, 37ºC) [Rattus norvegicus]; 0.016 mM for AMP (pH 7.2, 37ºC) [Rattus norvegicus]
Source tissue: liver [Rattus norvegicus]
Temperature optimum: 37 °C (assay at) [Rattus norvegicus]